Organism: Sus scrofa
Source: Phospho.ELM

Substrates and sites (1):
- PLN (phospholamban): T17 LTRSAIRRASTIEMPQQARQN; PMID 2544595

Kinase or kinase group: CaM-KII group
